SB 205384
organism not stated, Comparative Toxicogenomics Database, MeSH C108120

Effects on cell and tissue processes:
- SB 205384 results in increased positive regulation of GABA-A receptor activity (PMID 34265354)
- [SB 205384 results in increased positive regulation of GABA-A receptor activity] which results in increased activity of GABRA6 protein (PMID 34265354)
